(2S,4S)-4-Hydroxy-2,3,4,5-tetrahydrodipicolinate (cpd21488) in ModelSEED biochemistry

formula C7H7NO5, charge -2, mass 187.0; SMILES O=C([O-])C1=N[C@H](C(=O)[O-])C[C@H](O)C1; InChIKey DVTPRYHENFBCII-IMJSIDKUSA-L

Synonyms: (2S,4S)-4-Hydroxy-2,3,4,5-tetrahydropyridine-2,6-dicarboxylate; (2S,4S)-4-hydroxy-2,3,4,5-tetrahydropyridine-2,6-dicarboxylate; (4S)-4-hydroxy-2,3,4,5-tetrahydro-(2S)-dipicolinate; (4S)-4-hydroxy-2,3,4,5-tetrahydro-(2S)-dipicolinate(2-); HTPA

KEGG C20258; MetaCyc CPD-14443; ChEBI 67139; BiGG 23dhdp

Formed in:
- Pyruvate + L-Aspartate4-semialdehyde => H2O + H+ + (2S,4S)-4-Hydroxy-2,3,4,5-tetrahydrodipicolinate (rxn40037, EC 4.3.3.7)
- H2O + tetrahydrodipicolinate + NAD-P-OR-NOP <=> H+ + (2S,4S)-4-Hydroxy-2,3,4,5-tetrahydrodipicolinate + NADH-P-OR-NOP (rxn44123, EC 1.17.1.8)
Consumed in:
- NADH + H+ + (2S,4S)-4-Hydroxy-2,3,4,5-tetrahydrodipicolinate => H2O + NAD + tetrahydrodipicolinate (rxn39451, EC 1.17.1.8)
- NADPH + H+ + (2S,4S)-4-Hydroxy-2,3,4,5-tetrahydrodipicolinate => H2O + NADP + tetrahydrodipicolinate (rxn39452)
- NAD + (2S,4S)-4-Hydroxy-2,3,4,5-tetrahydrodipicolinate => H2O + NADH + H+ + Dipicolinate (rxn57328)